Arsenic (part 19 of 41)
Homo sapiens, Comparative Toxicogenomics Database, MeSH D001151

- [sodium arsenite results in increased abundance of Arsenic] which results in decreased expression of LAMB1 mRNA (PMID 39836092)
- [[sodium arsenite results in increased abundance of Arsenic] co-treated with [manganese chloride results in increased abundance of Manganese]] results in decreased expression of LAMB2 mRNA (PMID 39836092)
- [sodium arsenite results in increased abundance of Arsenic] which results in decreased expression of LAMB2 mRNA (PMID 39836092)
- [[sodium arsenite results in increased abundance of Arsenic] co-treated with [manganese chloride results in increased abundance of Manganese]] results in decreased expression of LAMTOR1 mRNA (PMID 39836092)
- [sodium arsenite results in increased abundance of Arsenic] which results in decreased expression of LAMTOR1 mRNA (PMID 39836092)
- [[sodium arsenite results in increased abundance of Arsenic] co-treated with [manganese chloride results in increased abundance of Manganese]] results in increased expression of LAMTOR3 mRNA (PMID 39836092)
- [sodium arsenite results in increased abundance of Arsenic] which results in increased expression of LAMTOR3 mRNA (PMID 39836092)
- [sodium arsenite results in increased abundance of Arsenic] which results in increased expression of LAMTOR5 mRNA (PMID 39836092)
- [[sodium arsenite results in increased abundance of Arsenic] co-treated with [manganese chloride results in increased abundance of Manganese]] results in increased expression of LAP3 mRNA (PMID 39836092)
- [sodium arsenite results in increased abundance of Arsenic] which results in increased expression of LAP3 mRNA (PMID 39836092)
- [sodium arsenite results in increased abundance of Arsenic] which results in decreased expression of LARP1B mRNA (PMID 39836092)
- [[sodium arsenite results in increased abundance of Arsenic] co-treated with [manganese chloride results in increased abundance of Manganese]] results in increased expression of LARP4 mRNA (PMID 39836092)
- [sodium arsenite results in increased abundance of Arsenic] which results in increased expression of LARP4 mRNA (PMID 39836092)
- [sodium arsenite results in increased abundance of Arsenic] which results in increased expression of LATS1 mRNA (PMID 39836092)
- [[sodium arsenite results in increased abundance of Arsenic] co-treated with [manganese chloride results in increased abundance of Manganese]] results in increased expression of LAYN mRNA (PMID 39836092)
- [sodium arsenite results in increased abundance of Arsenic] which results in increased expression of LAYN mRNA (PMID 39836092)
- [[sodium arsenite results in increased abundance of Arsenic] co-treated with [manganese chloride results in increased abundance of Manganese]] results in decreased expression of LBH mRNA (PMID 39836092)
- [sodium arsenite results in increased abundance of Arsenic] which results in decreased expression of LBH mRNA (PMID 39836092)
- [sodium arsenate results in increased abundance of Arsenic] which results in decreased expression of LCE1A mRNA (PMID 32525701)
- [sodium arsenate results in increased abundance of Arsenic] which results in decreased expression of LCE1B mRNA (PMID 32525701)
- [sodium arsenate results in increased abundance of Arsenic] which results in decreased expression of LCE1C mRNA (PMID 32525701)
- [sodium arsenate results in increased abundance of Arsenic] which results in decreased expression of LCE1D mRNA (PMID 32525701)
- [sodium arsenate results in increased abundance of Arsenic] which results in decreased expression of LCE1E mRNA (PMID 32525701)
- [[sodium arsenite results in increased abundance of Arsenic] co-treated with [manganese chloride results in increased abundance of Manganese]] results in decreased expression of LCE1E mRNA (PMID 39836092)
- [sodium arsenate results in increased abundance of Arsenic] which results in decreased expression of LCE1F mRNA (PMID 32525701)
- [sodium arsenate results in increased abundance of Arsenic] which results in decreased expression of LCE2A mRNA (PMID 32525701)
- [sodium arsenate results in increased abundance of Arsenic] which results in decreased expression of LCE2B mRNA (PMID 32525701)
- [sodium arsenate results in increased abundance of Arsenic] which results in decreased expression of LCE2C mRNA (PMID 32525701)
- [sodium arsenate results in increased abundance of Arsenic] which results in decreased expression of LCE2D mRNA (PMID 32525701)
- [sodium arsenate results in increased abundance of Arsenic] which results in decreased expression of LCE3A mRNA (PMID 32525701)
- [sodium arsenate results in increased abundance of Arsenic] which results in decreased expression of LCE3C mRNA (PMID 32525701)
- [sodium arsenate results in increased abundance of Arsenic] which results in decreased expression of LCE3E mRNA (PMID 32525701)
- [sodium arsenate results in increased abundance of Arsenic] which results in decreased expression of LCE4A mRNA (PMID 32525701)
- [sodium arsenate results in increased abundance of Arsenic] which results in decreased expression of LCE6A mRNA (PMID 32525701)
- [sodium arsenite results in increased abundance of Arsenic] which results in decreased expression of LCMT1 mRNA (PMID 39836092)
- [sodium arsenite results in increased abundance of Arsenic] which results in decreased expression of LDAH mRNA (PMID 39836092)
- [[sodium arsenite results in increased abundance of Arsenic] co-treated with [manganese chloride results in increased abundance of Manganese]] results in decreased expression of LDLRAP1 mRNA (PMID 39836092)
- [sodium arsenite results in increased abundance of Arsenic] which results in decreased expression of LDLRAP1 mRNA (PMID 39836092)
- [sodium arsenite results in increased abundance of Arsenic] which results in decreased expression of LEMD3 mRNA (PMID 39836092)
- [[sodium arsenite results in increased abundance of Arsenic] co-treated with [manganese chloride results in increased abundance of Manganese]] results in decreased expression of LENG8 mRNA (PMID 39836092)
- [sodium arsenite results in increased abundance of Arsenic] which results in decreased expression of LENG8 mRNA (PMID 39836092)
- [sodium arsenate results in increased abundance of Arsenic] which results in increased expression of LEP mRNA (PMID 32525701)
- [sodium arsenite results in increased abundance of Arsenic] which results in increased expression of LEP mRNA (PMID 36989998)
- [sodium arsenite results in increased abundance of Arsenic] which results in increased expression of LEP protein (PMID 36989998)
- [sodium arsenite results in increased abundance of Arsenic] which results in decreased expression of LGALS1 mRNA (PMID 39836092)
- [[sodium arsenite results in increased abundance of Arsenic] co-treated with [manganese chloride results in increased abundance of Manganese]] results in decreased expression of LGALS2 mRNA (PMID 39836092)
- [sodium arsenite results in increased abundance of Arsenic] which results in decreased expression of LGALS3BP mRNA (PMID 39836092)
- [sodium arsenate results in increased abundance of Arsenic] which results in decreased expression of LGALS7 mRNA (PMID 32525701)
- [sodium arsenate results in increased abundance of Arsenic] which results in decreased expression of LGALS7B mRNA (PMID 32525701)
- [sodium arsenate results in increased abundance of Arsenic] which results in decreased expression of LGALSL mRNA (PMID 32525701)
- [[sodium arsenite results in increased abundance of Arsenic] co-treated with [manganese chloride results in increased abundance of Manganese]] results in decreased expression of LGR4 mRNA (PMID 39836092)
- [sodium arsenite results in increased abundance of Arsenic] which results in decreased expression of LGR4 mRNA (PMID 39836092)
- [[sodium arsenite results in increased abundance of Arsenic] co-treated with [manganese chloride results in increased abundance of Manganese]] results in decreased expression of LIFR mRNA (PMID 39836092)
- [sodium arsenite results in increased abundance of Arsenic] which results in decreased expression of LIFR mRNA (PMID 39836092)
- [sodium arsenite results in increased abundance of Arsenic] which results in decreased expression of LIG1 mRNA (PMID 39836092)
- Curcumin inhibits the reaction [Arsenic results in decreased expression of LIG3 mRNA] (PMID 21332098)
- Curcumin inhibits the reaction [Arsenic results in decreased expression of LIG3 protein] (PMID 21332098)
- [sodium arsenite results in increased abundance of Arsenic] which results in increased expression of LIG3 mRNA (PMID 39836092)
- Curcumin inhibits the reaction [Arsenic results in decreased expression of LIG4 mRNA] (PMID 21332098)
- Curcumin inhibits the reaction [Arsenic results in decreased expression of LIG4 protein] (PMID 21332098)
- [[sodium arsenite results in increased abundance of Arsenic] co-treated with [manganese chloride results in increased abundance of Manganese]] results in decreased expression of LIMCH1 mRNA (PMID 39836092)
- [sodium arsenite results in increased abundance of Arsenic] which results in decreased expression of LIMCH1 mRNA (PMID 39836092)
- [[sodium arsenite results in increased abundance of Arsenic] co-treated with [manganese chloride results in increased abundance of Manganese]] results in increased expression of LIMS1 mRNA (PMID 39836092)
- [sodium arsenite results in increased abundance of Arsenic] which results in increased expression of LIMS1 mRNA (PMID 39836092)
- [[sodium arsenite results in increased abundance of Arsenic] co-treated with [manganese chloride results in increased abundance of Manganese]] results in increased expression of LINC01089 mRNA (PMID 39836092)
- [[sodium arsenite results in increased abundance of Arsenic] co-treated with [manganese chloride results in increased abundance of Manganese]] results in increased expression of LINC02693 mRNA (PMID 39836092)
- [sodium arsenite results in increased abundance of Arsenic] which results in increased expression of LINC02693 mRNA (PMID 39836092)
- [sodium arsenite results in increased abundance of Arsenic] which results in increased expression of LINC02881 mRNA (PMID 39836092)
- [sodium arsenate results in increased abundance of Arsenic] which results in decreased expression of LIPK mRNA (PMID 32525701)
- [sodium arsenate results in increased abundance of Arsenic] which results in decreased expression of LIPM mRNA (PMID 32525701)
- [sodium arsenate results in increased abundance of Arsenic] which results in decreased expression of LIPN mRNA (PMID 32525701)
- [sodium arsenate results in increased abundance of Arsenic] which results in decreased expression of LITATS1 mRNA (PMID 32525701)
- [sodium arsenite results in increased abundance of Arsenic] which results in decreased expression of LLGL1 mRNA (PMID 39836092)
- [sodium arsenite results in increased abundance of Arsenic] which results in increased expression of LMAN1 mRNA (PMID 39836092)
- [[sodium arsenite results in increased abundance of Arsenic] co-treated with [manganese chloride results in increased abundance of Manganese]] results in decreased expression of LMF2 mRNA (PMID 39836092)
- [sodium arsenite results in increased abundance of Arsenic] which results in decreased expression of LMF2 mRNA (PMID 39836092)
- [sodium arsenite results in increased abundance of Arsenic] which results in decreased expression of LMNA mRNA (PMID 39836092)
- [[sodium arsenite results in increased abundance of Arsenic] co-treated with [manganese chloride results in increased abundance of Manganese]] results in decreased expression of LMO4 mRNA (PMID 39836092)
- [sodium arsenite results in increased abundance of Arsenic] which results in decreased expression of LMO4 mRNA (PMID 39836092)
- [sodium arsenate results in increased abundance of Arsenic] which results in decreased expression of LMO7 mRNA (PMID 32525701)
- [sodium arsenite results in increased abundance of Arsenic] which results in decreased expression of LMO7 mRNA (PMID 39836092)
- [sodium arsenate results in increased abundance of Arsenic] which results in decreased expression of LMTK3 mRNA (PMID 32525701)
- [[sodium arsenite results in increased abundance of Arsenic] co-treated with [manganese chloride results in increased abundance of Manganese]] results in decreased expression of LNPEP mRNA (PMID 39836092)
- [sodium arsenite results in increased abundance of Arsenic] which results in decreased expression of LNPEP mRNA (PMID 39836092)
- [[sodium arsenite results in increased abundance of Arsenic] co-treated with [manganese chloride results in increased abundance of Manganese]] results in increased expression of LONP1 mRNA (PMID 39836092)
- [sodium arsenite results in increased abundance of Arsenic] which results in increased expression of LONP1 mRNA (PMID 39836092)
- [[sodium arsenite results in increased abundance of Arsenic] co-treated with [manganese chloride results in increased abundance of Manganese]] results in decreased expression of LONRF2 mRNA (PMID 39836092)
- [sodium arsenate results in increased abundance of Arsenic] which results in increased expression of LOX mRNA (PMID 32525701)
- [sodium arsenite results in increased abundance of Arsenic] which results in increased expression of LOX mRNA (PMID 39836092)
- [[sodium arsenite results in increased abundance of Arsenic] co-treated with [manganese chloride results in increased abundance of Manganese]] results in decreased expression of LOXL1 mRNA (PMID 39836092)
- [sodium arsenite results in increased abundance of Arsenic] which results in increased expression of LPAR1 mRNA (PMID 39836092)
- [[sodium arsenite results in increased abundance of Arsenic] co-treated with [manganese chloride results in increased abundance of Manganese]] results in decreased expression of LPCAT1 mRNA (PMID 39836092)
- [sodium arsenite results in increased abundance of Arsenic] which results in decreased expression of LPCAT1 mRNA (PMID 39836092)
- [sodium arsenite results in increased abundance of Arsenic] which results in decreased expression of LPCAT4 mRNA (PMID 39836092)
- [[sodium arsenite results in increased abundance of Arsenic] co-treated with [manganese chloride results in increased abundance of Manganese]] results in increased expression of LPGAT1 mRNA (PMID 39836092)
- [[sodium arsenite results in increased abundance of Arsenic] co-treated with [manganese chloride results in increased abundance of Manganese]] results in decreased expression of LPIN2 mRNA (PMID 39836092)
- [[sodium arsenite results in increased abundance of Arsenic] co-treated with [manganese chloride results in increased abundance of Manganese]] results in decreased expression of LRATD2 mRNA (PMID 39836092)
- [sodium arsenite results in increased abundance of Arsenic] which results in decreased expression of LRATD2 mRNA (PMID 39836092)
- [sodium arsenite results in increased abundance of Arsenic] which results in decreased expression of LRBA mRNA (PMID 39836092)
- [[sodium arsenite results in increased abundance of Arsenic] co-treated with [manganese chloride results in increased abundance of Manganese]] results in decreased expression of LRCH3 mRNA (PMID 39836092)
- [[sodium arsenite results in increased abundance of Arsenic] co-treated with [manganese chloride results in increased abundance of Manganese]] results in increased expression of LRIF1 mRNA (PMID 39836092)
- [sodium arsenite results in increased abundance of Arsenic] which results in increased expression of LRIF1 mRNA (PMID 39836092)
- [[sodium arsenite results in increased abundance of Arsenic] co-treated with [manganese chloride results in increased abundance of Manganese]] results in increased expression of LRIG1 mRNA (PMID 39836092)
- [sodium arsenite results in increased abundance of Arsenic] which results in increased expression of LRIG1 mRNA (PMID 39836092)
- [[sodium arsenite results in increased abundance of Arsenic] co-treated with [manganese chloride results in increased abundance of Manganese]] results in decreased expression of LRIG3 mRNA (PMID 39836092)
- [sodium arsenite results in increased abundance of Arsenic] which results in decreased expression of LRIG3 mRNA (PMID 39836092)
- [[sodium arsenite results in increased abundance of Arsenic] co-treated with [manganese chloride results in increased abundance of Manganese]] results in decreased expression of LRP1 mRNA (PMID 39836092)
- [sodium arsenite results in increased abundance of Arsenic] which results in decreased expression of LRP1 mRNA (PMID 39836092)
- [sodium arsenite results in increased abundance of Arsenic] which results in increased expression of LRP11 mRNA (PMID 39836092)
- [[sodium arsenite results in increased abundance of Arsenic] co-treated with [manganese chloride results in increased abundance of Manganese]] results in increased expression of LRP12 mRNA (PMID 39836092)
- [sodium arsenite results in increased abundance of Arsenic] which results in increased expression of LRP12 mRNA (PMID 39836092)
- [sodium arsenate results in increased abundance of Arsenic] which results in decreased expression of LRP3 mRNA (PMID 32525701)
- [[sodium arsenite results in increased abundance of Arsenic] co-treated with [manganese chloride results in increased abundance of Manganese]] results in decreased expression of LRP6 mRNA (PMID 39836092)
- [sodium arsenate results in increased abundance of Arsenic] which results in increased expression of LRP8 mRNA (PMID 32525701)
- [[sodium arsenite results in increased abundance of Arsenic] co-treated with [manganese chloride results in increased abundance of Manganese]] results in increased expression of LRP8 mRNA (PMID 39836092)
- [sodium arsenite results in increased abundance of Arsenic] which results in increased expression of LRP8 mRNA (PMID 39836092)
- [[sodium arsenite results in increased abundance of Arsenic] co-treated with [manganese chloride results in increased abundance of Manganese]] results in decreased expression of LRRC1 mRNA (PMID 39836092)
- [[sodium arsenite results in increased abundance of Arsenic] co-treated with [manganese chloride results in increased abundance of Manganese]] results in decreased expression of LRRC14 mRNA (PMID 39836092)
- [sodium arsenite results in increased abundance of Arsenic] which results in decreased expression of LRRC14 mRNA (PMID 39836092)
- [sodium arsenate results in increased abundance of Arsenic] which results in decreased expression of LRRC20 mRNA (PMID 32525701)
- [sodium arsenite results in increased abundance of Arsenic] which results in decreased expression of LRRC20 mRNA (PMID 39836092)
- [[sodium arsenite results in increased abundance of Arsenic] co-treated with [manganese chloride results in increased abundance of Manganese]] results in decreased expression of LRRC37A3 mRNA (PMID 39836092)
- [sodium arsenite results in increased abundance of Arsenic] which results in decreased expression of LRRC37A3 mRNA (PMID 39836092)
- [[sodium arsenite results in increased abundance of Arsenic] co-treated with [manganese chloride results in increased abundance of Manganese]] results in decreased expression of LRRC37A4P mRNA (PMID 39836092)
- [sodium arsenite results in increased abundance of Arsenic] which results in decreased expression of LRRC37A4P mRNA (PMID 39836092)
- [sodium arsenite results in increased abundance of Arsenic] which results in decreased expression of LRRC37B mRNA (PMID 39836092)
- [[sodium arsenite results in increased abundance of Arsenic] co-treated with [manganese chloride results in increased abundance of Manganese]] results in increased expression of LRRC41 mRNA (PMID 39836092)
- [sodium arsenite results in increased abundance of Arsenic] which results in increased expression of LRRC41 mRNA (PMID 39836092)
- [[sodium arsenite results in increased abundance of Arsenic] co-treated with [manganese chloride results in increased abundance of Manganese]] results in increased expression of LRRC47 mRNA (PMID 39836092)
- [[sodium arsenite results in increased abundance of Arsenic] co-treated with [manganese chloride results in increased abundance of Manganese]] results in increased expression of LRRC58 mRNA (PMID 39836092)
- [sodium arsenite results in increased abundance of Arsenic] which results in increased expression of LRRC58 mRNA (PMID 39836092)
- [[sodium arsenite results in increased abundance of Arsenic] co-treated with [manganese chloride results in increased abundance of Manganese]] results in increased expression of LRRC8B mRNA (PMID 39836092)
- [sodium arsenite results in increased abundance of Arsenic] which results in increased expression of LRRC8B mRNA (PMID 39836092)
- [[sodium arsenite results in increased abundance of Arsenic] co-treated with [manganese chloride results in increased abundance of Manganese]] results in increased expression of LRRC8C mRNA (PMID 39836092)
- [sodium arsenite results in increased abundance of Arsenic] which results in increased expression of LRRC8C mRNA (PMID 39836092)
- [[sodium arsenite results in increased abundance of Arsenic] co-treated with [manganese chloride results in increased abundance of Manganese]] results in increased expression of LRRFIP2 mRNA (PMID 39836092)
- [sodium arsenite results in increased abundance of Arsenic] which results in increased expression of LRRFIP2 mRNA (PMID 39836092)
- [[sodium arsenite results in increased abundance of Arsenic] co-treated with [manganese chloride results in increased abundance of Manganese]] results in decreased expression of LRTOMT mRNA (PMID 39836092)
- [sodium arsenite results in increased abundance of Arsenic] which results in decreased expression of LRTOMT mRNA (PMID 39836092)
- [[sodium arsenite results in increased abundance of Arsenic] co-treated with [manganese chloride results in increased abundance of Manganese]] results in increased expression of LSM1 mRNA (PMID 39836092)
- [sodium arsenite results in increased abundance of Arsenic] which results in increased expression of LSM1 mRNA (PMID 39836092)
- [[sodium arsenite results in increased abundance of Arsenic] co-treated with [manganese chloride results in increased abundance of Manganese]] results in increased expression of LSM11 mRNA (PMID 39836092)
- [sodium arsenite results in increased abundance of Arsenic] which results in increased expression of LSM11 mRNA (PMID 39836092)
- [sodium arsenite results in increased abundance of Arsenic] which results in increased expression of LSM3 mRNA (PMID 39836092)
- [[sodium arsenite results in increased abundance of Arsenic] co-treated with [manganese chloride results in increased abundance of Manganese]] results in decreased expression of LSM4 mRNA (PMID 39836092)
- [sodium arsenite results in increased abundance of Arsenic] which results in decreased expression of LSM4 mRNA (PMID 39836092)
- [sodium arsenite results in increased abundance of Arsenic] which results in increased expression of LSM5 mRNA (PMID 39836092)
- [[sodium arsenite results in increased abundance of Arsenic] co-treated with [manganese chloride results in increased abundance of Manganese]] results in increased expression of LSM8 mRNA (PMID 39836092)
- [sodium arsenite results in increased abundance of Arsenic] which results in increased expression of LSM8 mRNA (PMID 39836092)
- [sodium arsenate results in increased abundance of Arsenic] which results in increased expression of LSMEM1 mRNA (PMID 32525701)
- [[sodium arsenite results in increased abundance of Arsenic] co-treated with [manganese chloride results in increased abundance of Manganese]] results in decreased expression of LSS mRNA (PMID 39836092)
- [sodium arsenite results in increased abundance of Arsenic] which results in decreased expression of LSS mRNA (PMID 39836092)
- [Arsenic co-treated with Fluorides] results in decreased expression of LTA mRNA (PMID 19962721)
- [[sodium arsenite results in increased abundance of Arsenic] co-treated with [manganese chloride results in increased abundance of Manganese]] results in decreased expression of LTA4H mRNA (PMID 39836092)
- [sodium arsenite results in increased abundance of Arsenic] which results in decreased expression of LTA4H mRNA (PMID 39836092)
- [Arsenic co-treated with Fluorides] results in decreased expression of LTB mRNA (PMID 19962721)
- [[sodium arsenite results in increased abundance of Arsenic] co-treated with [manganese chloride results in increased abundance of Manganese]] results in decreased expression of LTBP1 mRNA (PMID 39836092)
- [sodium arsenite results in increased abundance of Arsenic] which results in decreased expression of LTBP1 mRNA (PMID 39836092)
- [[sodium arsenite results in increased abundance of Arsenic] co-treated with [manganese chloride results in increased abundance of Manganese]] results in decreased expression of LTBP3 mRNA (PMID 39836092)
- [sodium arsenite results in increased abundance of Arsenic] which results in decreased expression of LTBP3 mRNA (PMID 39836092)
- [sodium arsenite results in increased abundance of Arsenic] which results in decreased expression of LTBP4 mRNA (PMID 39836092)
- [sodium arsenite results in increased abundance of Arsenic] which results in increased expression of LTBP4 mRNA (PMID 39836092)
- [[sodium arsenite results in increased abundance of Arsenic] co-treated with [manganese chloride results in increased abundance of Manganese]] results in increased expression of LTO1 mRNA (PMID 39836092)
- [sodium arsenite results in increased abundance of Arsenic] which results in increased expression of LTO1 mRNA (PMID 39836092)
- [[sodium arsenite results in increased abundance of Arsenic] co-treated with [manganese chloride results in increased abundance of Manganese]] results in increased expression of LTV1 mRNA (PMID 39836092)
- [sodium arsenite results in increased abundance of Arsenic] which results in increased expression of LTV1 mRNA (PMID 39836092)
- [[sodium arsenite results in increased abundance of Arsenic] co-treated with [manganese chloride results in increased abundance of Manganese]] results in decreased expression of LUM mRNA (PMID 39836092)
- [sodium arsenite results in increased abundance of Arsenic] which results in decreased expression of LUM mRNA (PMID 39836092)
- [[sodium arsenite results in increased abundance of Arsenic] co-treated with [manganese chloride results in increased abundance of Manganese]] results in decreased expression of LURAP1 mRNA (PMID 39836092)
- [[sodium arsenite results in increased abundance of Arsenic] co-treated with [manganese chloride results in increased abundance of Manganese]] results in increased expression of LY6E mRNA (PMID 39836092)
- [sodium arsenite results in increased abundance of Arsenic] which results in increased expression of LY6E mRNA (PMID 39836092)
- [sodium arsenate results in increased abundance of Arsenic] which results in decreased expression of LY6G6C mRNA (PMID 32525701)
- [sodium arsenate results in increased abundance of Arsenic] which results in increased expression of LY96 mRNA (PMID 32525701)
- [[sodium arsenite results in increased abundance of Arsenic] co-treated with [manganese chloride results in increased abundance of Manganese]] results in increased expression of LYAR mRNA (PMID 39836092)
- [sodium arsenite results in increased abundance of Arsenic] which results in increased expression of LYAR mRNA (PMID 39836092)
- [sodium arsenate results in increased abundance of Arsenic] which results in increased expression of LYN mRNA (PMID 32525701)
- [[sodium arsenite results in increased abundance of Arsenic] co-treated with [manganese chloride results in increased abundance of Manganese]] results in increased expression of LYN mRNA (PMID 39836092)
- [sodium arsenite results in increased abundance of Arsenic] which results in increased expression of LYN mRNA (PMID 39836092)
- [sodium arsenate results in increased abundance of Arsenic] which results in decreased expression of LYNX1 mRNA (PMID 32525701)
- [[sodium arsenite results in increased abundance of Arsenic] co-treated with [manganese chloride results in increased abundance of Manganese]] results in decreased expression of LYPD1 mRNA (PMID 39836092)
- [sodium arsenite results in increased abundance of Arsenic] which results in decreased expression of LYPD1 mRNA (PMID 39836092)
- [sodium arsenate results in increased abundance of Arsenic] which results in decreased expression of LYPD2 mRNA (PMID 32525701)
- [sodium arsenate results in increased abundance of Arsenic] which results in decreased expression of LYPD3 mRNA (PMID 32525701)
- [sodium arsenate results in increased abundance of Arsenic] which results in decreased expression of LYPD5 mRNA (PMID 32525701)
- [sodium arsenate results in increased abundance of Arsenic] which results in decreased expression of LYPD6B mRNA (PMID 32525701)
- [[sodium arsenite results in increased abundance of Arsenic] co-treated with [manganese chloride results in increased abundance of Manganese]] results in decreased expression of LYPD6B mRNA (PMID 39836092)
- [sodium arsenite results in increased abundance of Arsenic] which results in decreased expression of LYPD6B mRNA (PMID 39836092)
- [sodium arsenite results in increased abundance of Arsenic] which results in increased expression of LYPLA1 mRNA (PMID 39836092)
- [sodium arsenite results in increased abundance of Arsenic] which results in increased expression of LYPLAL1 mRNA (PMID 39836092)
- [sodium arsenite results in increased abundance of Arsenic] which results in increased expression of LYRM4 mRNA (PMID 39836092)
- [[sodium arsenite results in increased abundance of Arsenic] co-treated with [manganese chloride results in increased abundance of Manganese]] results in increased expression of LYRM7 mRNA (PMID 39836092)
- [sodium arsenite results in increased abundance of Arsenic] which results in increased expression of LYRM7 mRNA (PMID 39836092)
- [[sodium arsenite results in increased abundance of Arsenic] co-treated with [manganese chloride results in increased abundance of Manganese]] results in decreased expression of LYST mRNA (PMID 39836092)
